Kinetic measurements of one enzymatic reaction
Stevia rebaudiana: Hexosyltransferases (EC 2.4.1), UGT74G1 (Q6VAA6). Source: Functional genomics uncovers three glucosyltransferases involved in the synthesis of the major sweet glucosides of Stevia rebaudiana (PMID 15610349).
  forward direction; tissue leaf

Reaction: UDPglucose + Steviolmonoside <-> UDP + Rubusoside (SABIO-RK)